Caption: Note that reaction arrows are depicted as unidirectional for simplicity. R = H(S)n, for example. Previously, it was described in detail [see () , including Supplementary Discussion 2 of ()] that H• production via irradiation of solutions of HS− at pH 6.5 is expected to be rapid alongside the production of HS•, and a simplified view is depicted in the top left. Presumably, the first step of the oxidation of 13 involves hydrogen atom abstraction from the α-position of 13, which could be performed by H• or HS•, resulting in the captodatively stabilized radical 15. Lactate radical 15 can then undergo recombination with a sulfur-centered radical (magenta pathway), with ensuing loss of the corresponding thiol/sulfide to give pyruvate 2, or hydrogen atom abstraction from the alcohol group of 15 could produce the ketone of 2 (blue pathway). Electron transfer to R• could also occur, e.g., disproportionation or reduction of a thiyl radical, which would give 2 after deprotonation of the alcohol (red pathway). Although oxidation of the ketyl radical anion 16, formed from 15, cannot be ruled out, it would seem less likely given that the pKa (where Ka is the acid dissociation constant) of the alcohol of 15 is ~9.8 () and the reactions were run at pH 6.5. Captodative stabilization of the transition state seems to be necessary for H• or HS• to be able to access the reaction manifold, as attempted oxidation of isopropanol under the same conditions did not yield acetone. It has been reported that H• is capable of abstracting the α-proton from α-hydroxy acids, albeit at low pH where the acids were present in protonated form ().
Paper: A cyanosulfidic origin of the Krebs cycle. Dougal J. Ritson. Sci Adv. 2021 Aug;7(33):eabh3981. PMC8363140, F2
Pathway figure: Possible mechanisms for oxidation of lactate 13 (and other Alpha-hydroxy carboxylates) by HS−/UV light
